Automatic matches of the figure's words to Homo sapiens gene names (unchecked): MPP2, MPP3, CD48, CD86, MPP1
Automatic matches of the figure's words to Mus musculus gene names (unchecked): Mpp2, Mpp3, Cd48, Cd86, Mpp1

Caption: Trumpp and colleagues described a progression marked by acquisition of CD48 (MPP2 and 3) and we show it as the top pathway. This option and particularly MPP that lack CD86, is promoted by the JAK2 mutant transgene. Alternatively, the Morrison lab showed that HSC can lose CD150 (formation of MPP 1, 2, 3 in the lower pathway) . This route is diminished in the transgenics and most of the loss is in CD86+ MPP.
Paper: Stem and Progenitor Cell Subsets Are Affected by JAK2 Signaling and Can Be Monitored by Flow Cytometry. Ryuji Iida, et al. PLoS One. 2014;9(4):e93643. PMC3974768, F8
Pathway figure: Stem and Progenitor Cell Subsets Are Affected by JAK2 Signaling and Can Be Monitored by Flow Cytometry
